Ortholog: aureolysin
KEGG ortholog K01401
Symbol: aur
EC: 3.4.24.29

Pathways:
Cationic antimicrobial peptide (CAMP) resistance (map01503)
Staphylococcus aureus infection (map05150)

Functional classification:
KEGG Orthology (KO) > Brite Hierarchies > Protein families: metabolism > Peptidases and inhibitors
Enzymes > 3. Hydrolases > 3.4  Acting on peptide bonds (peptidases) > 3.4.24  Metalloendopeptidases > 3.4.24.29  aureolysin
Peptidases and inhibitors > Metallo peptidases > Family M4: thermolysin family

Cross-references:
COG: COG3227

References:
Sieprawska-Lupa M et al. Degradation of human antimicrobial peptide LL-37 by Staphylococcus aureus-derived proteinases. Antimicrob Agents Chemother 48:4673-9 (2004) doi:10.1128/AAC.48.12.4673-4679.2004
Sabat A et al. Two allelic forms of the aureolysin gene (aur) within Staphylococcus aureus. Infect Immun 68:973-6 (2000) doi:10.1128/IAI.68.2.973-976.2000
